MNXR192476: menaquinone C(8)-methyltransferase

Reaction: S-adenosyl-L-homocysteine + 5'-deoxyadenosine + FMN + L-methionine + 2-demethyl-8-methylmenaquinone-8 = FMNH2 + 2 S-adenosyl-L-methionine + 2-demethylmenaquinone-8
Mass and charge balanced.
Compounds:
- S-adenosyl-L-homocysteine (MNXM1102167; chebi:57856), C14H20N6O5S, charge 0, SMILES NC1=NC=NC2=C1N=CN2[C@@H]1O[C@H](CSCC[C@H]([NH3+])C(=O)[O-])[C@@H](O)[C@H]1O
- 5'-deoxyadenosine (MNXM1103313; chebi:17319), C10H13N5O3, charge 0, SMILES C[C@H]1O[C@@H](N2C=NC3=C2N=CN=C3N)[C@H](O)[C@@H]1O
- FMN (MNXM1364147; chebi:17621), C17H21N4O9P, charge 0, SMILES CC1=C(C)C=C2C(=C1)N=C1C(=O)NC(=O)N=C1N2C[C@H](O)[C@H](O)[C@H](O)COP(=O)(O)O
- L-methionine (MNXM738804; chebi:57844), C5H11NO2S, charge 0, SMILES CSCC[C@H]([NH3+])C(=O)[O-]
- 2-demethyl-8-methylmenaquinone-8 (MNXM818401; metacycM:CPD-19845), C51H72O2, charge 0, SMILES CC(C)=CCC/C(C)=C/CC/C(C)=C/CC/C(C)=C/CC/C(C)=C/CC/C(C)=C/CC/C(C)=C/CC/C(C)=C/CC1=CC(=O)C2=C(C=CC=C2C)C1=O
- FMNH2 (MNXM1107623; chebi:57618), C17H21N4O9P, charge -2, SMILES CC1=C(C)C=C2C(=C1)NC1=C(NC(=O)NC1=O)N2C[C@H](O)[C@H](O)[C@H](O)COP(=O)([O-])[O-]
- S-adenosyl-L-methionine (MNXM1363767; chebi:59789), C15H23N6O5S, charge 1, SMILES C[S+](CC[C@H]([NH3+])C(=O)[O-])C[C@H]1O[C@@H](N2C=NC3=C2N=CN=C3N)[C@H](O)[C@@H]1O
- 2-demethylmenaquinone-8 (MNXM2178; chebi:48455), C50H70O2, charge 0, SMILES CC(C)=CCC/C(C)=C/CC/C(C)=C/CC/C(C)=C/CC/C(C)=C/CC/C(C)=C/CC/C(C)=C/CC/C(C)=C/CC1=CC(=O)C2=CC=CC=C2C1=O
EC numbers: 2.1.1.350 (menaquinone C(8)-methyltransferase)

The same reaction in each source database:
- MetaCyc RXN-18519: 2 S-adenosyl-L-methionine + 2-demethylmenaquinone-8 + a reduced flavodoxin => 2-demethyl-8-methylmenaquinone-8 + S-adenosyl-L-homocysteine + L-methionine + 5'-deoxyadenosine + an oxidized flavodoxin + 2 H+
